GC-rich sequence DNA-binding factor (gene TCF9, UniProt P16383, HMDBP07708); also called GCF, TCF-9, Transcription factor 9

Organism: Homo sapiens
Location: Nucleus
General function: Involved in DNA binding
Specific function: Factor that represses transcription. It binds to the GC- rich sequences (5'-GCGGGGC-3') present in the epidermal growth factor receptor, beta-actin, and calcium-dependent protease promoters
Domains: GCFC (PF07842)

Associated metabolites:
Calcium

Gene Ontology:
Component: organelle; nucleus; intracellular membrane-bounded organelle; membrane-bounded organelle
Function: sequence-specific dna binding transcription factor activity; binding; dna binding; nucleic acid binding
Process: regulation of transcription; regulation of gene expression; regulation of macromolecule metabolic process; regulation of metabolic process; regulation of biological process; biological regulation

References:
PMID 15815621, PMID 15489334, PMID 18669648, PMID 19690332, PMID 15302935, PMID 17081983, PMID 19413330, PMID 2556218